Curated chemical-gene interactions, Comparative Toxicogenomics Database
Organism: Homo sapiens

The compound results in decreased activity of protein:
- ABCB11 (PMID 23956101)
- ABCC4 (PMID 15827327)
- KCNH2 (PMID 17146843)
- PDE5A (PMID 11051267)
- SLC29A1 (PMID 21678404)

The compound results in increased activity of protein:
- CASP3, CASP7 (PMID 22700542)
- MAPK8 (PMID 11051267)

The compound results in increased expression of mRNA:
- FADD (PMID 17303086)
- FOS (PMID 12730611)

The compound binds to protein alternative form:
- ORM1 (PMID 8946472)
- RCAN1 (PMID 19189965)

The compound results in increased secretion of protein:
- PLAT (PMID 15733978)
- VEGFA (PMID 20067761)

The compound results in decreased secretion of protein:
- CD40LG (PMID 16046616)

The compound results in increased expression of protein:
- NPPB (PMID 18037770)

The compound metabolite affects the activity of protein:
- TP53 (PMID 35435491)

Interactions in context:
- the compound inhibits the reaction [ABCB11 protein results in increased transport of Taurocholic Acid] (PMID 24014644)
- the compound inhibits the reaction [ABCC4 protein results in increased transport of Cyclic GMP] (PMID 11856762)
- [Bezafibrate co-treated with Enalapril co-treated with the compound co-treated with Atorvastatin co-treated with Valsartan] results in decreased expression of APOE protein (PMID 19603250)
- the compound inhibits the reaction [Adenosine results in decreased expression of BCL2L1 mRNA] (PMID 20063052)
- the compound inhibits the reaction [Adenosine results in decreased expression of BCL2L1 protein] (PMID 20063052)
- the compound inhibits the reaction [Adenosine results in increased activity of CASP3 protein] (PMID 17303086)
- Palmitic Acid promotes the reaction [the compound results in increased activity of CASP3 protein] (PMID 22700542)
- Palmitic Acid promotes the reaction [the compound results in increased activity of CASP7 protein] (PMID 22700542)
- the compound inhibits the reaction [Adenosine results in increased activity of CASP8 protein] (PMID 17303086)
- the compound inhibits the reaction [Adenosine results in decreased expression of CFLAR mRNA] (PMID 17303086)
- the compound inhibits the reaction [Adenosine results in decreased expression of CFLAR mRNA alternative form] (PMID 17303086)
- the compound inhibits the reaction [Adenosine results in decreased expression of CFLAR protein] (PMID 17303086)
- the compound inhibits the reaction [TGFB1 protein results in increased expression of COL1A1 mRNA] (PMID 11576339)
- N-(2-(4-bromocinnamylamino)ethyl)-5-isoquinolinesulfonamide inhibits the reaction [the compound inhibits the reaction [TGFB1 protein results in increased expression of COL1A1 mRNA]] (PMID 11576339)
- the compound inhibits the reaction [TGFB1 protein results in increased expression of COL3A1 mRNA] (PMID 11576339)
- N-(2-(4-bromocinnamylamino)ethyl)-5-isoquinolinesulfonamide inhibits the reaction [the compound inhibits the reaction [TGFB1 protein results in increased expression of COL3A1 mRNA]] (PMID 11576339)
- the compound inhibits the reaction [Adenosine results in increased expression of DIABLO mRNA] (PMID 20063052)
- the compound inhibits the reaction [Adenosine results in increased expression of DIABLO protein] (PMID 20063052)
- the compound inhibits the reaction [Adenosine results in decreased expression of FADD mRNA] (PMID 17303086)
- the compound promotes the reaction [8-bromocyclic GMP promotes the reaction [IL1B protein results in increased abundance of Nitrites]] (PMID 8904084)
- the compound promotes the reaction [Bucladesine promotes the reaction [IL1B protein results in increased abundance of Nitrites]] (PMID 8904084)
- the compound promotes the reaction [IL1B protein results in increased abundance of Cyclic AMP] (PMID 8904084)
- KT 5720 inhibits the reaction [the compound promotes the reaction [IL1B protein results in increased abundance of Cyclic AMP]] (PMID 8904084)
- KT 5823 inhibits the reaction [the compound promotes the reaction [IL1B protein results in increased abundance of Cyclic AMP]] (PMID 8904084)
- the compound inhibits the reaction [AICA ribonucleotide results in decreased activity of INSR promoter] (PMID 15694368)
- the compound inhibits the reaction [AICA ribonucleotide results in decreased expression of INSR mRNA] (PMID 15694368)
- the compound inhibits the reaction [AICA ribonucleotide results in decreased expression of INSR protein] (PMID 15694368)
- the compound inhibits the reaction [pregna-4,17-diene-3,16-dione results in decreased activity of NR1H4 protein] (PMID 25257666)
- the compound inhibits the reaction [Warfarin binds to ORM1 protein alternative form] (PMID 8946472)
- the compound inhibits the reaction [Imipramine binds to ORM2 protein alternative form] (PMID 8946472)
- the compound inhibits the reaction [PDE10A protein results in increased hydrolysis of Cyclic AMP] (PMID 10373451)
- the compound inhibits the reaction [PDE10A protein results in increased hydrolysis of Cyclic GMP] (PMID 10373451)
- the compound inhibits the reaction [PDE11A protein results in increased hydrolysis of Cyclic GMP] (PMID 10725373)
- the compound inhibits the reaction [PDE7A protein results in increased hydrolysis of Cyclic AMP] (PMID 10618442)
- the compound inhibits the reaction [PDE7B protein results in increased hydrolysis of Cyclic AMP] (PMID 10814504, 10872825)
- the compound inhibits the reaction [PDE8A protein results in increased metabolism of Cyclic AMP] (PMID 12681444)
- the compound inhibits the reaction [PDE8B protein results in increased hydrolysis of Cyclic AMP] (PMID 9784418)
- the compound inhibits the reaction [PDE8B protein results in increased metabolism of Cyclic AMP] (PMID 12681444)
- KT 5823 inhibits the reaction [the compound results in increased secretion of PLAT protein] (PMID 15733978)
- the compound inhibits the reaction [SLC22A2 protein polymorphism results in increased uptake of 4-(4-dimethylaminostyryl)-1-methylpyridinium] (PMID 21599003)
- the compound inhibits the reaction [SLC22A2 protein results in increased uptake of 4-(4-dimethylaminostyryl)-1-methylpyridinium] (PMID 21599003)
- the compound inhibits the reaction [4-nitrobenzylthioinosine binds to SLC29A1 protein] (PMID 28041785)
- the compound inhibits the reaction [SLC29A1 protein results in increased uptake of Adenosine] (PMID 28041785)
- the compound inhibits the reaction [SLC29A1 protein results in increased uptake of Uridine] (PMID 9353301, 9396714)
- the compound promotes the reaction [4-nitrobenzylthioinosine inhibits the reaction [[SLC29A1 protein co-treated with SLC29A2 protein] results in increased uptake of Uridine]] (PMID 10366666)
- the compound inhibits the reaction [SLC47A1 protein results in increased uptake of 4-(4-dimethylaminostyryl)-1-methylpyridinium] (PMID 21599003)
- the compound inhibits the reaction [SLC4A1 protein results in increased transport of Chlorides] (PMID 2511191)
- the compound inhibits the reaction [UGT1A1 protein results in increased glucuronidation of anhydroicaritin] (PMID 30237061)
- Adenosine promotes the reaction [the compound results in increased secretion of VEGFA protein] (PMID 20067761)
- Heparitin Sulfate promotes the reaction [the compound results in increased secretion of VEGFA protein] (PMID 20067761)
- Hyaluronic Acid promotes the reaction [the compound results in increased secretion of VEGFA protein] (PMID 20067761)
- Lipopolysaccharides promotes the reaction [the compound results in increased secretion of VEGFA protein] (PMID 20067761)

Effects on cell and tissue processes:
- the compound inhibits the reaction [2-Chloroadenosine results in increased apoptotic process], in Blood Cells (PMID 9676749)
- the compound inhibits the reaction [Adenosine results in increased apoptotic process], in HL-60 Cells (PMID 8020596, 9808420)
- the compound results in decreased cell chemotaxis, in Neutrophils (PMID 8842527)
- the compound results in decreased cell cycle, in Omentum, Epithelium, Cells, Cultured (PMID 11532082)
- the compound inhibits the reaction [Fibroblast Growth Factor 2 results in increased cell population proliferation], in Aorta, Myocytes, Smooth Muscle, Cells, Cultured (PMID 9407516)
- the compound results in decreased cell population proliferation, in Aorta, Myocytes, Smooth Muscle, Cells, Cultured (PMID 9407516)
- the compound results in decreased cell population proliferation, in Mesangial Cells, Cells, Cultured (PMID 9496734)
- the compound results in decreased cell population proliferation, in Peritoneum, Epithelium, Cells, Cultured (PMID 11380836)
- the compound results in decreased cell population proliferation, in Omentum, Epithelium, Cells, Cultured (PMID 11532082)
- the compound inhibits the reaction [Ferrous Compounds results in increased membrane lipid catabolic process] (PMID 1329255)
- the compound results in decreased regulation of blood pressure, in Cardiovascular System (PMID 1856416, 2039671, 9665216)
- [the compound results in increased abundance of Adenosine] which results in decreased regulation of blood pressure, in Cardiovascular System (PMID 9665216)
- [the compound results in increased abundance of Adenosine] which results in increased regulation of heart rate, in Heart (PMID 9665216)
- the compound results in increased regulation of heart rate, in Heart (PMID 1856416, 2039671, 8412269)
- the compound inhibits the reaction [tert-Butylhydroperoxide results in increased response to oxidative stress], in Blood Vessels, Endothelial Cells (PMID 16046616)
- [the compound results in decreased abundance of Reactive Oxygen Species] inhibits the reaction [tert-Butylhydroperoxide results in increased response to oxidative stress], in Blood Vessels, Endothelial Cells (PMID 16046616)
- [the compound affects the abundance of Adenosine] which results in increased vasoconstriction, in Kidney (PMID 8423042)
- the compound results in increased vasoconstriction, in Kidney (PMID 8423042)
- Caffeine inhibits the reaction [the compound results in increased vasodilation], in Forearm, Blood Vessels (PMID 25356826)
- the compound results in increased vasodilation, in Forearm, Blood Vessels (PMID 15001965, 25356826)
- the compound results in increased vasodilation, in Coronary Vessels (PMID 2022051)
- the compound results in increased vasodilation, in Coronary Vessels, Arterioles (PMID 3941362)
- the compound results in increased vasodilation, in Coronary Vessels, Arteries (PMID 11512695)
- the compound results in increased vasodilation, in Pulmonary Artery (PMID 9817684)
- Glyburide inhibits the reaction [the compound results in increased vasodilation], in Forearm, Blood Vessels (PMID 15001965)
- Theophylline inhibits the reaction [the compound results in increased vasodilation], in Forearm, Blood Vessels (PMID 15001965)

Compound: Dipyridamole (MeSH D004176)
